ginnalin A
Homo sapiens, Comparative Toxicogenomics Database, MeSH C575803

Ginnalin A results in decreased activity of protein:
- ALKBH2 (PMID 31088072)

Effects on cell and tissue processes:
- ginnalin A results in decreased DNA dealkylation involved in DNA repair, in Cell-Free System (PMID 31088072)
- [ginnalin A results in decreased DNA dealkylation involved in DNA repair] which results in increased abundance of 1-methyladenine, in Cell-Free System (PMID 31088072)
- [ginnalin A results in decreased DNA dealkylation involved in DNA repair] which results in increased abundance of 3-methylcytosine, in Cell-Free System (PMID 31088072)
